MetaCyc pathway class: Folate Transformations

ModelSEED biochemistry holds 30 reactions in this class.

Broader classes: Folate Biosynthesis; Vitamin Biosynthesis; Cofactor, Prosthetic Group, Electron Carrier, and Vitamin Biosynthesis

Pathways whose reactions all fall in this class (5):
- folate transformations I (24 reactions)
- folate transformations II (22 reactions)
- formate assimilation into 5,10-methylenetetrahydrofolate (6 reactions)
- glycine biosynthesis I (2 reactions)
- N10-formyl-tetrahydrofolate biosynthesis (18 reactions)